MNXR199685: reaction in the MetaNetX namespace

Reaction: 6-sulfo-alpha-D-quinovose [side 1] + H(+) [side 1] + ADP [side 1] + phosphate [side 1] = 6-sulfo-alpha-D-quinovose [side 2] + ATP [side 1] + H2O [side 1]
Mass and charge balanced. Transport between compartments.
Compounds:
- 6-sulfo-alpha-D-quinovose (MNXM1372425; chebi:142956), C6H11O8S, charge -1, SMILES O=S(=O)([O-])C[C@H]1O[C@H](O)[C@H](O)[C@@H](O)[C@@H]1O
- H(+) (MNXM1; mnx:PROTON), H, charge 1, SMILES [H+]
- ADP (MNXM40333; chebi:456216), C10H12N5O10P2, charge -3, SMILES NC1=NC=NC2=C1N=CN2[C@@H]1O[C@H](COP(=O)([O-])OP(=O)([O-])[O-])[C@@H](O)[C@H]1O
- phosphate (MNXM9; chebi:43474), HO4P, charge -2, SMILES [H]OP(=O)([O-])[O-]
- ATP (MNXM3; chebi:30616), C10H12N5O13P3, charge -4, SMILES NC1=NC=NC2=C1N=CN2[C@@H]1O[C@H](COP(=O)([O-])OP(=O)([O-])OP(=O)([O-])[O-])[C@@H](O)[C@H]1O
- H2O (WATER; mnx:WATER), H2O, charge 0, SMILES [H]O[H]
EC numbers: 7.5.2

The same reaction in each source database:
- MetaCyc RXN-22972: ATP [inside] + 6-sulfo-alpha-D-quinovose [outside] + H2O [inside] => ADP [inside] + 6-sulfo-alpha-D-quinovose [inside] + phosphate [inside] + H+ [inside]
